COX8A: pathway-derived functional interactions
Reactome functional interaction network. Organism: Homo sapiens.

COX8A inhibits (-) and is acted on by [activation, inhibition] HIGD1C.
COX8A is acted on by [activation] HIGD1A, HIGD2A, RAB5IF.
COX8A is acted on by [catalysis, same complex, shared input] COA3.
COX8A is acted on by [catalysis] COA5, COQ10A, COQ10B, COX11, COX15, COX16, COX19, SCO1, SCO2.
COX8A is functionally linked, without direction, to [catalysis, inhibition] CYCS.
COX8A is functionally linked, without direction, to [same complex, same reaction, shared input] COX4I1, COX4I2, COX5A, COX6A1, COX6A2, COX6B1, COX6B2, COX6C, COX7A1, COX7A2, COX7A2L, COX7B, COX7C, MT-CO1, MT-CO2, MT-CO3, NDUFA4.
COX8A is functionally linked, without direction, to [same complex, same reaction] COX5B.
COX8A is functionally linked, without direction, to [same complex, shared input] CMC1, COA1, COX14, SMIM20, SURF1.
COX8A is functionally linked, without direction, to [same reaction] COX8C.
COX8A is functionally linked, without direction, to [shared input] TIMM21.